Ribociclib succinate (USAN)
KEGG drug D10979
Also called: Kisqali (TN)

Properties:
  Formula: C23H30N8O. C4H6O4
  Exact mass: 552.2809
  Mol weight: 552.63

Efficacy:
  Antineoplastic, Cyclin-dependent kinase (CDK) inhibitor

Diseases:
  Breast cancer (HR positive, HER2 negative)

Targets:
  CDK4/6

Pathways of the targets:
  Cell cycle (hsa04110)
  PI3K-Akt signaling pathway (hsa04151)
  Pathways in cancer (hsa05200)
  Breast cancer (hsa05224)

Networks:
  Breast cancer (nt06270)

Metabolism:
  Enzyme: CYP3A4

Class:
  Antineoplastic
  DG03138  CDK inhibitor
  Metabolizing enzyme substrate
  DG01633  CYP3A/CYP3A4 substrate
  DG02913  CYP3A4 substrate

Classification:
  Anatomical Therapeutic Chemical (ATC) classification > L ANTINEOPLASTIC AND IMMUNOMODULATING AGENTS > L01 ANTINEOPLASTIC AGENTS > L01E PROTEIN KINASE INHIBITORS > L01EF Cyclin-dependent kinase (CDK) inhibitors > L01EF02 Ribociclib
  USP drug classification > Antineoplastics > Molecular Target Inhibitors > Cyclin-dependent Kinase (CDK) Inhibitors > Ribociclib
  Drug groups > Antineoplastic > DG03138  CDK inhibitor > DG02084  Ribociclib
  Drug groups > Metabolizing enzyme substrate > DG01633  CYP3A/CYP3A4 substrate > DG02913  CYP3A4 substrate > DG02084  Ribociclib
  Drug classes > Antineoplastic > DG03138  CDK inhibitor
  Target-based classification of drugs > Protein kinases > Serine/threonine kinases > CMGC group > CDK4/6
  New drug approvals in the USA [br08319.html] > New molecular entities and new therapeutic biological products
  New drug approvals in Europe [br08329.html] > European public assessment reports (EPAR) authorised medicine
  New drug approvals in the USA, Europe and Japan [br08328.html] > Approval dates by FDA, EMA and PMDA
  Drug metabolizing enzymes and transporters [br08309.html] > Drug metabolizing enzymes
  Pharmacogenomic biomarkers [br08341.html] > Somatic variations in targeted cancer therapies

Comment:
  ATC code: L01EF02
  Chemical structure group: DG02084
  Product (DG02084): D10979<US>
  Product (mixture): D11068<US>

Cross-references:
  CAS: 1374639-75-4
  PubChem: 342581823
